dmbx1b (ZFIN:ZDB-GENE-050417-97)
Organism: Danio rerio
Type: Gene Ontology causal activity model

Annotated activities:
- dmbx1b acts causally upstream of or within regulation of neurogenesis [PMID 20860823]
- dmbx1b acts causally upstream of or within regulation of neural retina development [PMID 25872183]
- dmbx1b acts causally upstream of or within regulation of cell cycle [PMID 20860823]
- dmbx1b acts causally upstream of or within retina development in camera-type eye [PMID 20860823]
- dmbx1b acts causally upstream of or within midbrain development [PMID 20860823]
- dmbx1b acts causally upstream of or within regulation of mitotic cell cycle [PMID 25872183]